MNXR135635: R07764

Reaction: (2E)-Octadecenoyl-[acp] (MNXM728719) + H2O (WATER) = (3R)-3-Hydroxyoctadecanoyl-[acyl-carrier protein] (MNXM735182)
Not balanced or not checked.
Compounds:
- (2E)-Octadecenoyl-[acp] (MNXM728719; seedM:cpd14940)
- H2O (WATER; mnx:WATER), H2O, charge 0, SMILES [H]O[H]
- (3R)-3-Hydroxyoctadecanoyl-[acyl-carrier protein] (MNXM735182; keggC:C16220), C18H35O2S*, charge 0, SMILES [*]SC(=O)C[C@H](O)CCCCCCCCCCCCCCC
EC numbers: 4.2.1.-

The same reaction in each source database:
- ModelSEED rxn07578 (R07764; 3-hydroxyacyl-[acyl-carrier-protein] dehydrase; 3-hydroxyacyl-thioester dehydratase; 3hydroxyacyl-acp dehydratase (c18:0)): 3-Hydroxystearoyl-[acp] = H2O + (2E)-Octadecenoyl-[acp]
- ModelSEED rxn30140 (3-hydroxyacyl-thioester dehydratase; 3-hydroxyacyl-[acyl-carrier-protein] dehydrase; 3hydroxyacyl-acp dehydratase (c18:0); HTD2_8): 3-Hydroxystearoyl-[acp] = H2O + (2E)-Octadecenoyl-[acp]
